Protein-protein interaction network of the proteins significantly less abundant in the ΔcorAΔphoP mutant, but not found less abundant in the ΔcorA and ΔphoP strains, when comparing to the wild-type strain
Loss of CorA, the primary magnesium transporter of Salmonella, is alleviated by MgtA and PhoP-dependent compensatory mechanisms. Selma Metaane, et al. PLoS One. 2023;18(9):e0291736. PMC10503707, F6

Top enriched functional categories of proteins are colored: flagellum-dependent motility in blue, chemotaxis in red, T3SS-dependent secretion in pink and cobalamin biosynthetic pathway in green. See also S2 Dataset for details.

Text mining of the figure suggests these Homo sapiens genes: RIT1, FIGN, FUCA1, KCMF1, CPSF4, GLRX5, LINC01554, ATP5MK, INVS, LMLN, ARSD, GARIN1A, ASPA, SERPINA2
